Candidate Homo sapiens genes, from OCR of the figure and alias matching: EGFR, PTEN, NF1, BRAF, MTOR, MDM2, CDKN2A, CDKN2B, MDM4, CDK4, CDK6

Caption: Pathway alterations in glioblastoma multiforme. Canonical signaling pathway and tumor suppressor pathways are summarized for glioblastoma, highlighting potential nodes of convergence amenable to blockade by experimental therapeutics as monotherapy or in combination with radiation therapy. Percentages represent the proportion of glioblastoma cases harboring amplification (+) or mutation or homozygous deletion (−) of indicated pathway node. Figure adapted from reference []. Abbreviations: EGFR = epidermal growth factor receptor, PDGFT = platelet-derived growth factor receptor, c-MET = hepatocyte growth factor receptor, FGFR = fibroblast growth factor receptor, PTEN = phosphatase and tensin homolog, PI3K = phosphoinositide 3-kinase, NF1 = neurofibromatosis type 1, Akt = protein kinase B, mTOR = mammalian target of rapamycin, MAPK = mitogen-activated protein kinase, MDM2 = mouse double minute 2 homolog, CDK = cyclin-dependent kinase, RNR = ribonucleotide reductase, Rb = retinoblastoma protein.
Paper: Radiation-agent combinations for glioblastoma: challenges in drug development and future considerations. Charles A. Kunos, et al. J Neurooncol. ;134(3):551-557. PMC5709276, F1
Pathway figure: Pathway alterations in glioblastoma multiforme
